# sarpogrelate
Type: synthetic organic, approved drug

Targets:
- 5-HT2A receptor [HTR2A] (antagonist; pKi 8.5; human; PMID 12738034)
- 5-HT2B receptor [HTR2B] (antagonist; pKi 6.6; human; PMID 12738034)
- 5-HT2C receptor [HTR2C] (antagonist; pKi 7.4; human; PMID 12738034)